SEC24B: innate immunity interactions
Curated in InnateDB. Organism: Homo sapiens.

- PLCG1 interacts with SEC24B (physical association). peptide array, PMID 17474147